ARF1: innate immunity interactions
Curated in InnateDB. Organism: Homo sapiens.

- ARHGAP21 interacts with ARF1 (physical association). affinity chromatography technology, PMID 19211056
- Complex of 3 interactors (physical association; PLA2G6 dna). anti bait coimmunoprecipitation, epithelial cell, cervical cancer cell line, PMID 20881058